PRIMPOL (Homo sapiens): relations recorded in Comparative Toxicogenomics Database

PRIMPOL is affected by (-)-epigallocatechin 3-gallate [PMID 22079256]; FR900359 [PMID 37730182]; N(alpha)-methyl-L-tryptophan [PMID 31054353]; acrylamide [PMID 32763439]; all-trans-retinoic acid [PMID 33167477]; caffeine [PMID 35688186]; calcitriol [PMID 21592394]; chromium(6+) [PMID 30690063]; cyclosporin A [PMID 20106945, 25562108, 27989131]; methyl methanesulfonate [PMID 23649840]; potassium chromate [PMID 22079256, 22714537]; testosterone [PMID 21592394]; valproic acid [PMID 29154799].